Automatic matches of the figure's words to Homo sapiens gene names (unchecked): TH, FBXW7, SCPEP1, DICER1

Caption: miRNA biogenesis pathway.
Paper: MicroRNAs in Human Embryonic and Cancer Stem Cells. Alfons Navarro, et al. Yonsei Med J. 2010 Sep 1;51(5):622-632. PMC2908867, F2
Pathway figure: miRNA biogenesis pathway
